# CYP1A1 (Cytochrome P450 1A1, P04798), Homo sapiens

Lipid metabolism enzyme curated in SwissLipids (SLP:000001329). Curated reactions: 29.

1. 17beta-estradiol + O2 + reduced-[NADPH--hemoprotein reductase] => H2O + 2-hydroxy-17beta-estradiol + oxidized-[NADPH--hemoprotein reductase] + H+ (RHEA:47213)
2. O2 + 17beta-estradiol + reduced-[NADPH--hemoprotein reductase] => 15alpha-hydroxy-17beta-estradiol + H2O + H+ + oxidized-[NADPH--hemoprotein reductase] (RHEA:47277)
3. O2 + 17beta-estradiol + reduced-[NADPH--hemoprotein reductase] => H2O + 4-hydroxy-17beta-estradiol + oxidized-[NADPH--hemoprotein reductase] + H+ (RHEA:47281)
4. O2 + 17beta-estradiol + reduced-[NADPH--hemoprotein reductase] => 6alpha-hydroxy-17beta-estradiol + H2O + oxidized-[NADPH--hemoprotein reductase] + H+ (RHEA:47285)
5. O2 + 17beta-estradiol + reduced-[NADPH--hemoprotein reductase] => 7alpha-hydroxy-17beta-estradiol + H2O + oxidized-[NADPH--hemoprotein reductase] + H+ (RHEA:47289)
6. O2 + estrone + reduced-[NADPH--hemoprotein reductase] => 2-hydroxyestrone + H2O + H+ + oxidized-[NADPH--hemoprotein reductase] (RHEA:47209)
7. estrone + O2 + reduced-[NADPH--hemoprotein reductase] => H2O + 16alpha-hydroxyestrone + oxidized-[NADPH--hemoprotein reductase] + H+ (RHEA:47205)
8. estrone + O2 + reduced-[NADPH--hemoprotein reductase] => H2O + 4-hydroxyestrone + oxidized-[NADPH--hemoprotein reductase] + H+ (RHEA:47293)
9. estrone + O2 + reduced-[NADPH--hemoprotein reductase] => 6alpha-hydroxyestrone + H2O + oxidized-[NADPH--hemoprotein reductase] + H+ (RHEA:47309)
10. O2 + estrone + reduced-[NADPH--hemoprotein reductase] => 15alpha-hydroxyestrone + H2O + oxidized-[NADPH--hemoprotein reductase] + H+ (RHEA:47313)
11. (5S)-hydroperoxy-(6E,8Z,11Z,14Z)-eicosatetraenoate => 5-oxo-ETE + H2O (RHEA:48633)
12. 12(S)-HPETE => 12-oxo-(5Z,8Z,10E,14Z)-eicosatetraenoate + H2O (RHEA:37948)
13. 15(S)-HPETE => 15-oxo-(5Z,8Z,11Z,13E)-eicosatetraenoate + H2O (RHEA:48637)
14. (13S)-hydroperoxy-(9Z,11E)-octadecadienoate => H2O + 13-oxo-9Z,11E-ODE (1-) (RHEA:48717)
15. O2 + reduced-[NADPH--hemoprotein reductase] + (5Z,8Z,11Z,14Z)-eicosatetraenoate => (14R,15S)-epoxy-(5Z,8Z,11Z)-eicosatrienoate + oxidized-[NADPH--hemoprotein reductase] + H2O + H+ (RHEA:49861)
16. reduced-[NADPH--hemoprotein reductase] + O2 + (5Z,8Z,11Z,14Z)-eicosatetraenoate => H+ + H2O + oxidized-[NADPH--hemoprotein reductase] + (8R,9S)-epoxy-(5Z,11Z,14Z)-eicosatrienoate (RHEA:49885)
17. (5Z,8Z,11Z,14Z,17Z)-eicosapentaenoate + O2 + reduced-[NADPH--hemoprotein reductase] => (17R,18S)-epoxy-(5Z,8Z,11Z,14Z)-eicosatetraenoate + H2O + H+ + oxidized-[NADPH--hemoprotein reductase] (RHEA:39780)
18. (5Z,8Z,11Z,14Z,17Z)-eicosapentaenoate + O2 + reduced-[NADPH--hemoprotein reductase] => 19-hydroxy-(5Z,8Z,11Z,14Z,17Z)-eicosapentaenoate + H2O + H+ + oxidized-[NADPH--hemoprotein reductase] (RHEA:39788)
19. O2 + (5Z,8Z,11Z,14Z)-eicosatetraenoate + reduced-[NADPH--hemoprotein reductase] => 19-hydroxy-(5Z,8Z,11Z,14Z)-eicosatetraenoate + H2O + H+ + oxidized-[NADPH--hemoprotein reductase] (RHEA:39760)
20. (5Z,8Z,11Z,14Z)-eicosatetraenoate + O2 + reduced-[NADPH--hemoprotein reductase] => 18-hydroxy-(5Z,8Z,11Z,14Z)-eicosatetraenoate + H2O + oxidized-[NADPH--hemoprotein reductase] + H+ (RHEA:39812)
21. (5Z,8Z,11Z,14Z)-eicosatetraenoate + reduced-[NADPH--hemoprotein reductase] + O2 => oxidized-[NADPH--hemoprotein reductase] + 17-hydroxy-(5Z,8Z,11Z,14Z)-eicosatetraenoate + H2O + H+ (RHEA:49969)
22. O2 + reduced-[NADPH--hemoprotein reductase] + (5Z,8Z,11Z,14Z)-eicosatetraenoate => H+ + H2O + oxidized-[NADPH--hemoprotein reductase] + 16-hydroxy -(5Z,8Z,11Z,14Z)-eicosatetraenoate (RHEA:49973)
23. reduced-[NADPH--hemoprotein reductase] + (5Z,8Z,11Z)-eicosatrienoate + O2 => oxidized-[NADPH--hemoprotein reductase] + 19-hydroxy-(5Z,8Z,11Z)-eicosatrienoate + H2O + H+ (RHEA:50077)
24. (5Z,8Z,11Z,14Z)-eicosatetraenoate + O2 + reduced-[NADPH--hemoprotein reductase] => oxidized-[NADPH--hemoprotein reductase] + (11R,12S)-epoxy-(5Z,8Z,14Z)-eicosatrienoate + H2O + H+ (RHEA:49881)
25. 1 (4Z,7Z,10Z,13Z,16Z,19Z)-docosahexaenoate + 1 O2 + 1 FMNH2 => 1 (19R,20S)-epoxy-(4Z,7Z,10Z,13Z,16Z)-docosapentaenoate + 1 H2O + 1 H+ + 1 FMN (RHEA:52121)
26. 1 (4Z,7Z,10Z,13Z,16Z,19Z)-docosahexaenoate + 1 O2 + 1 FMNH2 => 1 FMN + 1 H2O + 1 H+ + 1 (19S,20R)-epoxy-(4Z,7Z,10Z,13Z,16Z)-docosapentaenoate (RHEA:52125)
27. (5Z,8Z,11Z,14Z)-eicosatetraenoate + reduced-[NADPH--hemoprotein reductase] + O2 => (14S,15R)-epoxy-(5Z,8Z,11Z)-eicosatrienoate + oxidized-[NADPH--hemoprotein reductase] + H+ + H2O (RHEA:49857)
28. 1 all-trans-retinol + 1 FMNH2 + 1 O2 => 1 H+ + 2 H2O + 1 FMN + 1 All-trans-retinal (RHEA:42093)
29. 1 All-trans-retinal + 1 O2 + 1 FMNH2 => 1 H2O + 2 H+ + 1 FMN + 1 all-trans-retinoate (RHEA:42089)